ysgA
Escherichia coli K-12 MG1655, RegulonDB 14.5

Location: 4015354-4016169, reverse strand
Promoter sequences: the transcription start is the capital letter

Genes in order:
1. ysgA (b3830): putative dienelactone hydrolase

Transcription units:
- ysgA, from promoter ysgAp (sigma70), start -174 from ysgA, sequence tcagaagaagcaaaaagacactttaccgaagggtttaacattttttcgtgatactcatcaCcatgacgcaaatgcgttgca; activated by ppGpp; repressed by FNR, GcvB. Weak evidence.
